Organism: Bos taurus
Type: enzyme
EC: 3.1.3.48
General function: Involved in magnesium ion binding
Specific function: Functions both as protein phosphatase and as transcriptional coactivator for SIX1, and probably also for SIX2, SIX4 and SIX5. Tyrosine phosphatase that dephosphorylates 'Tyr-142' of histone H2AX (H2AXY142ph) and promotes efficient DNA repair via the recruitment of DNA repair complexes containing MDC1. 'Tyr-142' phosphorylation of histone H2AX plays a central role in DNA repair and acts as a mark that distinguishes between apoptotic and repair responses to genotoxic stress. Its function as histone phosphatase may contribute to its function in transcription regulation during organogenesis. Plays an important role in hypaxial muscle development together with SIX1 and DACH2; in this it is functionally redundant with EYA1.

Associated metabolites
L-Tyrosine; Magnesium; Phosphate

Protein: Eyes absent homolog 2 (gene EYA2, UniProt Q58DB6, BMDBP00194)